Neurod2 (MGI:MGI:107755)
Organism: Mus musculus
Type: Gene Ontology causal activity model

Annotated activities:
- Neurod2 has DNA binding [direct assay: PMID 16203979]
- Neurod2 acts causally upstream of or within neuron development [mutant phenotype: PMID 16203979]
- Neurod2 acts causally upstream of or within associative learning [mutant phenotype: PMID 16203979]
- Neurod2 acts causally upstream of or within behavioral fear response [mutant phenotype: PMID 16203979]
- Neurod2 has protein binding; input Tcf3 [physical interaction: PMID 18214987]
- Neurod2 has protein binding; input Tcf12 [physical interaction: PMID 18214987]
- Neurod2 has protein binding; input Tcf4 [physical interaction: PMID 18214987]